Regulator: KLHL7
Type: protein
Organism: Homo sapiens
Identifier: Q8IXQ5
Protein name: Kelch-like protein 7

Targets:
KLHL7 up-regulates the activity of Cullin 3-RBX1-Skp1 (complex) by binding. PMID 29032201
KLHL7 destabilizes TUT1 by binding. PMID 29032201